An enzyme

Reaction
an acyl-[acyl-carrier protein] + phosphate = an acyl phosphate + an [acyl-carrier protein]

Reactions in KEGG
Acyl-[acyl-carrier protein] + Orthophosphate <=> Acyl phosphate + Acyl-carrier protein (R12240)

Substrates
acyl-[acyl-carrier protein]; phosphate

Products
acyl phosphate; [acyl-carrier protein]

Pathways
Glycerolipid metabolism (map00561)
Metabolic pathways (map01100)

Name of this enzyme: phosphate acyltransferase
EC 2.3.1.274
Class: Transferases > Acyltransferases > Transferring groups other than aminoacyl groups
Systematic name: an acyl-[acyl-carrier protein]:phosphate acyltransferase
Also called: plsX (gene name); acyl-ACP phosphotransacylase; acyl-[acyl-carrier-protein]---phosphate acyltransferase; phosphate-acyl-ACP acyltransferase

Comment
The enzyme, found in bacteria, catalyses the synthesis of fatty acyl-phosphate from acyl-[acyl-carrier protein], a step in the most widely distributed bacterial pathway for the initiation of phospholipid formation. While the activity is modestly enhanced by Mg2+, the enzyme does not require a divalent cation.

Orthologs
phosphate acyltransferase (plsX, K03621): E. coli plsX

History
EC 2.3.1.274 created 2018

References
Lu YJ et al. Acyl-phosphates initiate membrane phospholipid synthesis in Gram-positive pathogens. Mol Cell 23:765-72 (2006) PMID:16949372
Yoshimura M et al. Involvement of the YneS/YgiH and PlsX proteins in phospholipid biosynthesis in both Bacillus subtilis and Escherichia coli. BMC Microbiol 7:69 (2007) PMID:17645809
Kim Y et al. Crystal structure of fatty acid/phospholipid synthesis protein PlsX from Enterococcus faecalis. J Struct Funct Genomics 10:157-63 (2009) PMID:19058030
Kaczmarzyk D et al. Diversion of the long-chain acyl-ACP pool in Synechocystis to fatty alcohols through CRISPRi repression of the essential phosphate acyltransferase PlsX. Metab Eng 45:59-66 (2018) PMID:29199103
